Curated chemical-gene interactions, Comparative Toxicogenomics Database
Organism: Mus musculus

The compound results in increased expression of mRNA:
- Ca13, Chek1, Fosl1, Hells, Il1rl1, Jun, Junb, Mcm3, Nup54, Orm1, Orm2, Phex, Pik3r5, Prl2c3, Rad21, Rif1, Scarb1, Slc2a1, Stmn1, Tfrc, Vegfa (PMID 19000923)
- Afp, Cdk1, Cer1, Kdr, Myc, Myo1e, Nes, Wnt3 (PMID 26272751)
- Nos2, Tnf (PMID 28472674)
- Prl2c2 (PMID 14514435)

The compound results in decreased expression of mRNA:
- Hdac7, Mesp1, Pnpla6, Shh (PMID 26272751)

Interactions in context:
- GNAT3 protein affects the susceptibility to the compound (PMID 16740645)
- [the compound co-treated with Glucose] binds to PPARA protein (PMID 18812576)
- the compound inhibits the reaction [Glucose inhibits the reaction [Palmitoyl Coenzyme A analog binds to PPARA protein]] (PMID 18812576)
- TAS1R3 protein affects the susceptibility to the compound (PMID 18804451)
- TRPV1 protein affects the reaction [TAS1R3 protein affects the susceptibility to the compound] (PMID 18804451)

Effects on cell and tissue processes:
- the compound results in increased DNA catabolic process, endonucleolytic, in Colon (PMID 12160896)
- the compound results in increased DNA catabolic process, endonucleolytic, in Stomach (PMID 12160896)
- [aristolochic acid I affects heterocycle metabolic process] which results in increased abundance of the compound, in Serum (PMID 39098565)

Compound: Saccharin (MeSH D012439)
